CscR regulon
Bifidobacterium longum NCC2705, RegPrecise 3

Biological process: Sucrose utilization
Effector: Sucrose
Regulator family: LacI
Regulator locus tag: BL0107
Regulog: CscR - Bifidobacteria
Regulator type: Transcription factor
Size: 2 genes in 1 operons
Method: comparative genomics reconstruction; positions are relative to the first gene's start codon

Regulated operons:
- cscB-cscA. Sites: TACGTCAATCGATTGACGTA at -134 (score 7.1); GACGTAAATCGATTGACGTC at -120 (score 6.8). Genes: cscB (BL0106): Sucrose permease, major facilitator superfamily; cscA (BL0105): Sucrase (EC 3.2.1.26).
